A KEGG ortholog group

Name of this ortholog: outer membrane pore protein E
KEGG ortholog K11929
Symbol: phoE

## Genes in model organisms
  Escherichia coli K-12 MG1655: phoE
